beta-D-GlcNAc-(1->3)-{beta-D-Gal-(1->4)-[alpha-L-Fuc-(1->3)]-alpha-D-GlcNAc-(1->2)}2-[alpha-D,D-Hep-(1->3)]3-alpha-D-Glu-(1->3)-[alpha-D-Glu-(1->6)]3-alpha-D,D-Hep-(1->3)-beta-L-Fuc-(1->3)-alpha-D-GlcNAc-diphospho-ditrans,octacis-undecaprenol (cpd47416) in ModelSEED biochemistry

formula C169H280N4O93P2, charge -2, mass 3917.989; SMILES CC(=O)N[C@H]1[C@H](O[C@H]2[C@@H](O)[C@@H](CO)O[C@@H](O[C@H]3[C@H](O[C@@H]4O[C@@H](C)[C@@H](O)[C@@H](O)[C@@H]4O)[C@@H](NC(C)=O)[C@@H](O[C@H]4[C@H](O[C@H]5[C@H](O[C@@H]6O[C@@H](C)[C@@H](O)[C@@H](O)[C@@H]6O)[C@@H](NC(C)=O)[C@@H](O[C@@H]6[C@@H](O[C@@H]7[C@H](O)[C@@H](O[C@@H]8[C@H](O)[C@@H](O[C@@H]9[C@@H](O)[C@@H](O[C@@H]%10[C@@H](O)[C@@H](OC[C@H]%11O[C@H](OC[C@H]%12O[C@H](O[C@H](CO)[C@H]%13O[C@H](O[C@H]%14[C@H](O)[C@@H](O[C@H]%15[C@H](O)[C@@H](CO)O[C@H](OP(=O)([O-])OP(=O)([O-])OC/C=C(/C)CC/C=C(/C)CC/C=C(/C)CC/C=C(/C)CC/C=C(/C)CC/C=C(/C)CC/C=C(/C)CC/C=C(/C)CC/C=C(\C)CC/C=C(\C)CCC=C(C)C)[C@@H]%15NC(C)=O)O[C@@H](C)[C@H]%14O)[C@@H](O)[C@@H](O)[C@@H]%13O)[C@H](O)[C@@H](O)[C@@H]%12O)[C@H](O)[C@@H](O)[C@@H]%11O)O[C@H](CO)[C@H]%10O)O[C@H](CO)[C@H]9O)O[C@H]([C@H](O)CO)[C@H]8O)O[C@H]([C@H](O)CO)[C@H]7O)O[C@H]([C@H](O)CO)[C@@H](O)[C@@H]6O)O[C@@H]5CO)O[C@H](CO)[C@H](O)[C@@H]4O)O[C@@H]3CO)[C@@H]2O)O[C@H](CO)[C@@H](O)[C@@H]1O; InChIKey SBXLREKSOXCSRH-BNPVVNRUSA-L

MetaCyc CPD2DNV-38

Formed in:
- UDP-N-acetylglucosamine + {beta-D-Gal-(1->4)-[alpha-L-Fuc-(1->3)]-alpha-D-GlcNAc-(1->2)}2-[alpha-D,D-Hep-(1->3)]3-alpha-D-Glu-(1->3)-[alpha-D-Glu-(1->6)]3-alpha-D,D-Hep-(1->3)-beta-L-Fuc-(1->3)-alpha-D-GlcNAc-diphospho-ditrans,octacis-undecaprenol <=> UDP + H+ + beta-D-GlcNAc-(1->3)-{beta-D-Gal-(1->4)-[alpha-L-Fuc-(1->3)]-alpha-D-GlcNAc-(1->2)}2-[alpha-D,D-Hep-(1->3)]3-alpha-D-Glu-(1->3)-[alpha-D-Glu-(1->6)]3-alpha-D,D-Hep-(1->3)-beta-L-Fuc-(1->3)-alpha-D-GlcNAc-diphospho-ditrans,octacis-undecaprenol (rxn58758)
Consumed in:
- UDP-D-galactopyranose + beta-D-GlcNAc-(1->3)-{beta-D-Gal-(1->4)-[alpha-L-Fuc-(1->3)]-alpha-D-GlcNAc-(1->2)}2-[alpha-D,D-Hep-(1->3)]3-alpha-D-Glu-(1->3)-[alpha-D-Glu-(1->6)]3-alpha-D,D-Hep-(1->3)-beta-L-Fuc-(1->3)-alpha-D-GlcNAc-diphospho-ditrans,octacis-undecaprenol <=> UDP + H+ + beta-D-Gal-(1->4)-beta-D-GlcNAc-(1->3)-{beta-D-Gal-(1->4)-[alpha-L-Fuc-(1->3)]-alpha-D-GlcNAc-(1->2)}2-[alpha-D,D-Hep-(1->3)]3-alpha-D-Glu-(1->3)-[alpha-D-Glu-(1->6)]3-alpha-D,D-Hep-(1->3)-beta-L-Fuc-(1->3)-alpha-D-GlcNAc-diphospho-ditrans,octacis-undecaprenol (rxn59836)